Organism: Homo sapiens
Source: DIANA-TarBase

Experimentally supported targets (16):
ANXA2 BCL7A BRWD1 CAND1 CELF2 DCAF7 DDX39B EIF1AD FAM193A MTA2 NDUFAB1 SCRN3 SESTD1 SUSD3 TATDN2 TUBA4A

microRNA: hsa-miR-5096
